cardiolipin tetrahexadec-9-enoyl (cpd15429) in ModelSEED biochemistry

formula C73H132O17P2, charge -2, mass 1342.0

Synonyms: cardiolipin (tetrahexadec-9-enoyl, n-C16:1)

BiGG clpn161

Formed in:
- 2 Phosphatidylglycerol dihexadec-9-enoyl <=> Glycerol + cardiolipin tetrahexadec-9-enoyl (rxn08230)
Consumed in:
- H2O + cardiolipin tetrahexadec-9-enoyl <=> 1,2-dihexadec-9-enoyl-sn-glycerol 3-phosphate + Phosphatidylglycerol dihexadec-9-enoyl (rxn08223)